EC 2.6.1.54: pyridoxamine-phosphate transaminase

Other names: Pyridoxamine-phosphate aminotransferase
Class: Transferases (EC 2.-.-.-) > Transferring nitrogenous groups (EC 2.6.-.-) > Transaminases (EC 2.6.1.-)
Reaction catalysed:
- pyridoxamine 5'-phosphate + 2-oxoglutarate = pyridoxal 5'-phosphate + D-glutamate
Rhea reactions: pyridoxamine 5'-phosphate + 2-oxoglutarate = pyridoxal 5'-phosphate + D-glutamate (RHEA:15877)
Comments:
- Also acts, more slowly, on pyridoxamine.
